Ligand: DEFB4A
Organism: Homo sapiens
Protein name: Defensin beta 4A

Receptors in cell-cell communication lists:
CCR6 (C-C chemokine receptor type 6): listed by CellTalkDB, ConnectomeDB2025, ICELLNET v2, LRdb, NicheNet v1, NicheNet v2, OmniPath ligrecextra, Pavlicev 2017, Ramilowski 2015, connectomeDB2020, iTALK; Chemokine; secreted ligand; literature supported; stimulation; PMID 10521347, 20483750, 20068036, 11714836, 25122636, 26198319, 25585877
TLR4 (Toll-like receptor 4): listed by CellTalkDB, ConnectomeDB2025, ICELLNET v2, LRdb, NicheNet v2, OmniPath ligrecextra, Ramilowski 2015, connectomeDB2020, iTALK; Innate immune: TLR; secreted ligand; inferred from the human pair; literature supported; PMID 19735472, 26198319, 32196115, 12411706
CCR2 (C-C chemokine receptor type 2): listed by ConnectomeDB2025, ICELLNET v2; Chemokine; PMID 20483750